Mdrl, Mir361, Mir484 mouse PMID:25057983
Organism: Mus musculus
Type: Gene Ontology causal activity model

Activities:
1. activity of Mdrl [mutant phenotype: PMID 25057983]
   is causally upstream of or within step 2 (miRNA processing) [mutant phenotype: PMID 25057983]
2. miRNA processing
   occurs in: nucleus [PMID 25057983]
3. activity of Mdrl [mutant phenotype: PMID 25057983]
   is causally upstream of or within mitochondrion organization [mutant phenotype: PMID 25057983]
4. activity of Mir361 [mutant phenotype: PMID 25057983]
   is causally upstream of or within negative regulation of miRNA processing [mutant phenotype: PMID 25057983]
5. activity of Mir361 [mutant phenotype: PMID 25057983]
   is causally upstream of or within mitochondrial fission [mutant phenotype: PMID 25057983]
6. activity of Mir361 [mutant phenotype: PMID 25057983]
   is causally upstream of or within step 7 (gene expression) [mutant phenotype: PMID 25057983]
7. gene expression
   input: Mir484 [PMID 25057983]
8. activity of Mdrl [mutant phenotype: PMID 25057983]
   is causally upstream of or within step 9 (gene expression) [mutant phenotype: PMID 25057983]
9. gene expression
   input: Mir361 [PMID 25057983]
10. activity of Mdrl [mutant phenotype: PMID 25057983]
   is causally upstream of or within mitochondrial fission [mutant phenotype: PMID 25057983]
11. activity of Mir361 [mutant phenotype: PMID 25057983]
   is causally upstream of or within apoptotic mitochondrial changes [mutant phenotype: PMID 25057983]
12. activity of Mdrl [mutant phenotype: PMID 25057983]
   is causally upstream of or within apoptotic mitochondrial changes [mutant phenotype: PMID 25057983]
13. miRNA binding, enabled by Mir361 [direct assay: PMID 25057983]
14. miRNA binding, enabled by Mir484 [direct assay: PMID 25057983]
15. miRNA binding, enabled by Mdrl [direct assay: PMID 25057983]

Gene products: Mdrl, Mir361, Mir484